Organism: Methylocella silvestris (strain DSM 15510 / CIP 108128 / LMG 27833 / NCIMB 13906 / BL2)

Sub-pathway: acetyl-CoA from acetate
Step 1 of 2: Acetate kinase, gene ackA (Msil_2978), UniProt B8EIS2, EC 2.7.2.1
  acetate + ATP = acetyl phosphate + ADP [RHEA:11352]
  Cofactors: Mg(2+), Mn(2+)
  Location: Cytoplasm
  Function: Catalyzes the formation of acetyl phosphate from acetate and ATP. Can also catalyze the reverse reaction.
  Evidence for the pathway: by sequence model

Pathway: acetyl-CoA biosynthesis (metabolic intermediate biosynthesis) in Methylocella silvestris (strain DSM 15510 / CIP 108128 / LMG 27833 / NCIMB 13906 / BL2).
